Relations between molecules in a Homo sapiens pathway from PathBank.
The pairs below are inferred automatically from reactions and complexes. Any citations are for those, not for the pair itself.

- histamine affects HRH1 [PMID 2419744, 11238657, 12147327, 16354729, 18360087, 23333628].
- 1-phosphatidyl-1D-myo-inositol 4,5-bisphosphate is consumed under control of PLCB1 [PMID 11672421, 11752597, 15219998, 15343367, 17376402].
- 1-phosphatidyl-1D-myo-inositol 4,5-bisphosphate is used to produce 1D-myo-inositol 1,4,5-trisphosphate [PMID 7486687, 10579907, 11399424, 11672421, 11752597, 13678960 and 5 more]; 1,2-diacyl-sn-glycerol.
- PLCB1 controls production of 1D-myo-inositol 1,4,5-trisphosphate [PMID 1319997, 1328213, 1708307, 2558572, 3144974, 7683662 and 35 more]; 1,2-diacyl-sn-glycerol [PMID 1333955, 1374290, 1376928, 1599430, 1644792, 1705565 and 20 more].
- ITPR1 controls transport of the chemical calcium(2+) [PMID 1693919, 11413485, 12471263, 15545263, 16920709, 17429043 and 5 more].
- Found in complexes with one another: GNAQ, GNB1, GNG2, HRH1 [PMID 7972043, 9238069, 10518015, 15004227, 15782186, 16099817 and 3 more].
- GNAQ interacts with PLCB1 [PMID 11753430, 12193606, 16754659].
- NFKB1 interacts with PRKCB.

Genes (8): GNAQ, GNB1, GNG2, HRH1, ITPR1, NFKB1, PLCB1, PRKCB
Small molecules (5): 1,2-diacyl-sn-glycerol; 1-phosphatidyl-1D-myo-inositol 4,5-bisphosphate; 1D-myo-inositol 1,4,5-trisphosphate; calcium(2+); histamine

Pathway: Oxomemazine H1-Antihistamine Action